Macrophage migration inhibitory factor (MIF) family proteins
Class: enzyme

Members:
- D-dopachrome tautomerase: DDT (D-dopachrome tautomerase)